Conceivable mechanisms of resistance to abiraterone and enzalutamide
Androgen receptor targeted therapies in castration‐resistant prostate cancer: Bench to clinic. Yusuke Imamura, et al. Int J Urol. 2016 Aug;23(8):654-665. PMC6680212, F5

Conceivable mechanisms of resistance to abiraterone and enzalutamide. There are several molecular mechanisms proposed to explain resistance to abiraterone and enzalutamide: increased intratumoral androgen biosynthesis as a result of upregulation of CYP17 enzymes or a gain‐of‐function mutation (N367T) in 3βHSD1; AR gain‐of‐function mutations that allow the AR to be activated by anti‐androgens; alternative steroid receptors, such as GR or PR activation, to bypass AR; reciprocal feedback regulation of PI3K/Akt/mTOR pathway; neuroendocrine transdifferentiation; and constitutively active AR‐Vs with truncated LBD. Some novel AR‐targeted agents that are in clinical development with potential to overcome resistance are shown.
